Mechanisms governing bile acid (BA) enterohepatic circulation
Bile Acids and GPBAR-1: Dynamic Interaction Involving Genes, Environment and Gut Microbiome. Piero Portincasa, et al. Nutrients. 2020 Dec;12(12):3709. PMC7760347, F2

Mechanisms governing bile acid (BA) enterohepatic circulation. In the liver BA undergo secretion into the perisinusoidal space by multidrug resistance proteins (MRP3, MRP4), and heterodimeric organic solute transporter (OSTα/β). Uptake is via organic anion transporting polypeptides (OATP) and Na+−taurocholate cotransporting polypeptide (NCTP). In the bile canaliculus, BA are secreted by bile acid export pump (BSEP) [], MRP2, and multidrug resistance protein 1 (MDR1), and stored in the gallbladder upon neurohormonal-mediated contraction. In the terminal ileum, BA uptake occurs across the apical sodium dependent bile acid transporter (ASBT), the intracellular transport requires the intestinal BA binding protein (I-BABP); the secretion into the portal vein requires OSTα/β. BA signal the nuclear receptor Farnesoid X receptor (FXR) and retinoid X receptor (RXR) with effects on the small heterodimer partner (SHP), OSTα/β, and synthesis of the human enterokine fibroblast growth factor 19 (FGF19). BA also signal the ileal membrane receptor GPBAR-1 governing the secretion of peptide YY (PYY), glucagon-like peptide 1 (GLP-1) and glucagon-like peptide 2 (GLP-2) with metabolic effects (see text) [,]. Reabsorbed BA undergo peripheral spill over into the systemic circulation by about 10–50% []. About 15% of BA enter the colon for biotransformation into secondary BA and passive reabsorption. BA re-entering the liver can interact with GPBAR-1 in Kupffer cells and FXR-RXR-SHP (hepatocytes) [] pathway which inhibits the activity of hepatocyte nuclear factor 4 (HNF4α) and liver-related homologue-1 (LRH1), resulting in inhibited expression of target genes governing BA synthesis (CYP7A1 and CYP8B1) and fatty acid synthesis. At low concentrations of BA, however, LRH-1 acts with LXR to trigger BA synthesis [,,]. The circulating BA undergo renal uptake by the ASBT in the proximal tubules. MRP 2, 3, 4 transporters regulate glomerular filtration of BA []. The dashed red lines (-----●) indicate inhibition.

Candidate Homo sapiens genes, from OCR of the figure and alias matching: GPBAR1, FGFR4, PYY, FGF19
Candidate Mus musculus genes, from OCR of the figure and alias matching: ba, Gpbar1, Fgfr4, Pyy
